Organism: Picrophilus torridus DSM 9790
Source: RegPrecise 3
Regulator type: Transcription factor
Size: 6 genes in 4 operons
Method: comparative genomics reconstruction; positions are relative to the first gene's start codon

Regulated operons:
Operon arfC
  Sites: TTACTTATAGATAAGTAA at -71 (score 5.3); TAACTTAATTATAAGTAA at -56 (score 5.6)
  arfC (PTO0710): 2,5-diamino-6-ribosylamino-4(3H)-pyrimidinone 5'-phosphate reductase
Operon pyrD
  Sites: TTACTTATAATTAAGTTA at -109 (score 5.6); TTACTTATCTATAAGTAA at -94 (score 5.3)
  pyrD (PTO0711): Pyrimidine deaminase archaeal predicted (EC 3.5.4.26)
Operon ribB-ribE-ribH
  Site: TTACTTAATAATGAGTAG at -56 (score 5.6)
  ribB (PTO0712): 3,4-dihydroxy-2-butanone 4-phosphate synthase
  ribE (PTO0713): Riboflavin synthase archaeal (EC 2.5.1.9)
  ribH (PTO0714): 6,7-dimethyl-8-ribityllumazine synthase (EC 2.5.1.9)
Operon ribT
  Site: AAACTCAAAAATAAGTAG at -56 (score 5.3)
  ribT (PTO1251): Predicted riboflavin transporter

Regulon: RbkR regulon
Biological process: Riboflavin biosynthesis
Effector: Flavin mononucleotide
Regulator family: [Other]
Regulator locus tag: PTO0969
Regulog: RbkR - Thermoplasmatales
